# Pcdha6
Organism: Mus musculus

Ligands in cell-cell communication lists:
Pcdha6: listed by CellChatDB v2; PCDH signalling; cell-cell contact; PMID 35253643, 32694982
Pcdhgb1: listed by NicheNet v1; predicted